Data on one enzyme class from the literature (BRENDA) (part 12 of 14)

Subunits:
- MBP-FMO3 shows disassociation from a high-order oligomeric form to a monomeric status in the presence of Triton X-100. MBP-FMO3 solubilized in 0.5% CHAPS and MBP-FMO5 solubilized in 0.01% DDM or minimal detergent conditions contain hexameric and larger aggregates of protein; Homo sapiens [Reddy 2010]
- heat-induced changes in the secondary structure in the presence and absence of NADP+, overview; Homo sapiens [Kim 2020]
- molecular modeling of the FMO3 structure; Homo sapiens [Borbas 2006a]
- structure comparison of wild-type and mutant enzymes, crystal structure analysis, overview; Homo sapiens [Krueger 2009]
- structure homology model for FMO3 based on the crystal structure for yeast FMO with N61 in close proximity to the FAD catalytic center, in contrast to residues M66, P153, R492, E158, V257, and E308, overview; Homo sapiens [Yeung 2007]
- structure motifs, overview, structural modeling; Mus musculus, Homo sapiens, Sus scrofa, Oryctolagus cuniculus [Krueger 2005]
- the active FMO exists in the cell as a complex with a reduced form of the prosthetic group and NADPH cofactor; Schizosaccharomyces pombe [Eswaramoorthy 2006]
- the amino acid sequence of PtFMO contains some conserved sequences of FMO: NADPH- and FAD-binding domains; Homo sapiens [Catucci 2018]
- x * 100000, recombinant MBP-FMO3 and MBP-FMO5, SDS-PAGE, x * 102000, about, MBP-FMO3, sequence calculation, x * 104000, about, MBP-FMO5, sequence calculation; Homo sapiens [Reddy 2010]
- x * 40000, SDS-PAGE; Pseudomonas fluorescens [Wicht 2016]
- x * 54000, FMO-I, SDS-PAGE; Cavia porcellus [Yamada 1990]
- x * 55000, SDS-PAGE; Corynebacterium glutamicum [Ameria 2015]
- x * 55500, SDS-PAGE; Mycobacterium tuberculosis [Saraav 2017]
- x * 56000, FMO-II, SDS-PAGE; Cavia porcellus [Yamada 1990]
- x * 56000, kidney enzyme, SDS-PAGE; Rattus norvegicus [Novick 2008]
- x * 58000, isoform FMO3, SDS-PAGE; Mus musculus [Tanino 2017]
- x * 58700, SDS-PAGE; Homo sapiens [Catucci 2018]
- x * 58952, calculation from amino acid sequence; Sus scrofa [Gasser 1990]
- x * 60000, isoform FMO1, SDS-PAGE; Mus musculus [Tanino 2017]
- x * 60047, sequence calcualtion; Homo sapiens [Phillips 2007a]
- x * 63338, sequence calculation; Homo sapiens [Phillips 2007a]
- x * 64000, SDS-PAGE, active enzyme exists as aggregating units of the monomer, amino acid composition; Sus scrofa [Poulsen 1979a]
- x * 65000, SDS-PAGE; Macaca fascicularis [Uno 2013]
- dimer (2 * 53000, SDS-PAGE); Methylophaga aminisulfidivorans [Alfieri 2008]
- homodimer (2 * 54000, SDS-PAGE); Methylophaga sp. [Rioz-Martinez 2011]
- homotetramer (4 * 59000, SDS-PAGE); Ralstonia pickettii [Pimviriyakul 2017]
- monomer (1 * 56000, gel filtration); Sus scrofa [Wu 1994]
- octamer (8 * 65000, SDS-PAGE); Sus scrofa [Ziegler 1978]

Molecular weight:
- 100000 Da (x * 100000, recombinant MBP-FMO3 and MBP-FMO5, SDS-PAGE, x * 102000, about, MBP-FMO3, sequence calculation, x * 104000, about, MBP-FMO5, sequence calculation); Homo sapiens [Reddy 2010]
- 102000 Da (x * 100000, recombinant MBP-FMO3 and MBP-FMO5, SDS-PAGE, x * 102000, about, MBP-FMO3, sequence calculation, x * 104000, about, MBP-FMO5, sequence calculation); Homo sapiens [Reddy 2010]
- 104000 Da (x * 100000, recombinant MBP-FMO3 and MBP-FMO5, SDS-PAGE, x * 102000, about, MBP-FMO3, sequence calculation, x * 104000, about, MBP-FMO5, sequence calculation); Homo sapiens [Reddy 2010]
- 50000 Da (Western blot, anti-FMO 2 antisera); Squalus acanthias, Carcharhinus falciformis [Schlenk 1994]
- 53000 Da (2 * 53000, SDS-PAGE); Methylophaga aminisulfidivorans [Alfieri 2008]
- 54000 Da (2 * 54000, SDS-PAGE); Methylophaga sp. [Rioz-Martinez 2011]
- 54000 Da (SDS-PAGE, FMO-I); Cavia porcellus [Yamada 1990]
- 55000 Da (Western blot, anti-FMO1 and anti-FMO2 (mammalian) antisera); Scophthalmus maximus [Peters 1995]
- 55000-60000 Da (SDS-PAGE, amino acid composition); Oryctolagus cuniculus [Guan 1991]
- 56000 Da (SDS-PAGE); Rattus norvegicus [Lattard 2001]
- 56000 Da (SDS-PAGE, FMO-II); Cavia porcellus [Yamada 1990]
- 56000 Da (SDS-PAGE, gel filtration); Sus scrofa [Wu 1994]
- 56000 Da (x * 56000, kidney enzyme, SDS-PAGE); Rattus norvegicus [Novick 2008]
- 56000-59000 Da (SDS-PAGE); Mus musculus, Oryctolagus cuniculus [Tynes 1985a]
- 58000 Da (recombinant protein expressed in E. coli); Cavia porcellus [Overby 1995]
- 58950 Da (calculation from amino acid sequence); Sus scrofa [Gasser 1990]
- 58952 Da (x * 58952, calculation from amino acid sequence); Sus scrofa [Gasser 1990]
- 59000 Da (SDS-PAGE); Macaca fascicularis [Sadeque 1993]
- 60000 Da (Western blot, anti-rat liver FMO antisera); Rattus norvegicus [Kawaji 1995]
- 60000 Da (recombinant protein expressed in E. coli); Homo sapiens [Overby 1995]
- 60047 Da (x * 60047, sequence calcualtion); Homo sapiens [Phillips 2007a]
- 63338 Da (x * 63338, sequence calculation); Homo sapiens [Phillips 2007a]
- 64000 Da (SDS-PAGE); Sus scrofa [Poulsen 1979a]
- 65000 Da (8 * 65000, SDS-PAGE); Sus scrofa [Ziegler 1978]
- 65000 Da (x * 65000, SDS-PAGE); Macaca fascicularis [Uno 2013]

pH optimum:
- 7.4 (assay at); Rattus norvegicus, Homo sapiens, Sus scrofa, Bos taurus, Oryctolagus cuniculus [Borbas 2006b, Kousba 2007, Yanni 2008, Lee 2009, Capolongo 2010, Bortolussi 2021, Catucci 2018, Hu 2018, Catucci 2019, Kim 2020]
- 7.4-9 (assay at); Homo sapiens [Furnes 2005]
- 7.4-9 (assay pH depends on the substrate); Homo sapiens, Canis lupus familiaris [Lickteig 2009]
- 7.4-9.5 (assay at); Mus musculus [Rasooly 2007]
- 7.5-7.8; Rattus norvegicus [Sumizu 1962]
- 7.6 (N,N-dimethylaniline, immobilized enzyme); Sus scrofa [Poulsen 1976]
- 7.6 (assay at); Rattus norvegicus [Novick 2008]
- 8; Ovis aries, Methylophaga aminisulfidivorans, Bos taurus, Ralstonia pickettii, Methylophaga sp. [Demirdoegen 2005, Alfieri 2008, Aktas 2009, Pimviriyakul 2017, Loncar 2019]
- 8 (in 0.1 M potassium phosphate buffer); Corynebacterium glutamicum [Ameria 2015]
- 8-8.5; Rattus norvegicus [Tsutsumi 2004]
- 8.3 (assay at); Homo sapiens [Hai 2009]
- 8.4; Sus scrofa, Homo sapiens, Rattus norvegicus, Oryctolagus cuniculus, Macaca fascicularis [Poulsen 1979a, Elfarra 2005, Taniguchi-Takizawa 2015, Taniguchi-Takizawa 2021]
- 8.4 (assay at); Homo sapiens, Mus musculus [Borbas 2006a, Shimizu 2007a, Zhang 2007]
- 8.4 (demethylation of 1,1-dimethylhydrazine); Mesocricetus auratus [Prough 1981]
- 8.4 (p-tolyl sulfide S-oxidase activity); Homo sapiens [Stevens 2003]
- 8.5 (FMO1 and FMO3); Homo sapiens [Francois 2009]
- 8.5 (assay at); Bacteroides fragilis, Homo sapiens, Mus musculus [Moore 2005, Krueger 2006b, Koukouritaki 2007, Reddy 2010, Celius 2010, Veeravalli 2020]
- 8.5 (hydrazine oxidation); Sus scrofa [Prough 1981]
- 8.5 (most active at pH 8.5 with NADPH as cofactor); Homo sapiens [Veeravalli 2020]
- 8.5-9.5 (assay at); Mus musculus [Siddens 2008]
- 8.8; Mus musculus, Scophthalmus maximus [Tynes 1985b, Peters 1995]
- 8.8 (imipramine N-oxidase activity); Homo sapiens [Stevens 2003]
- 8.8-9 (liver, thiobenzamide S-oxidation); Mus musculus, Oryctolagus cuniculus [Tynes 1985a]
- 9; Mus musculus, Homo sapiens, Mycobacterium tuberculosis [Tynes 1985b, Qian 2006]
- 9 (recombinant PTDH-mFMO); Methylophaga sp. [Rioz-Martinez 2011]
- 9-10; Homo sapiens [Cashman 2005]
- 9.5 (FMO2.1); Homo sapiens [Francois 2009]
- 9.5 (higher activity compared to pH 8.5); Homo sapiens [Krueger 2009]
- 9.6; Squalus acanthias [Schlenk 1994]
- 9.8; Mus musculus, Rattus norvegicus, Oryctolagus cuniculus [Tynes 1985b]
- 9.8 (thiobenzamide S-oxidation); Mus musculus, Oryctolagus cuniculus [Tynes 1985a]

pH range:
- 5.5-10 (pH profile); Ovis aries [Demirdoegen 2005]
- 6-11; Homo sapiens [Motika 2012]
- 6.5-10 (isozyme FMO1, pH profile); Homo sapiens [Qian 2006]
- 6.5-10 (pH profile); Mycobacterium tuberculosis [Qian 2006]
- 7-11 (pH profile for the recombinant FMO1, FMO3, and FMO5, overview); Mus musculus [Zhang 2007]
- 7-9.5 (over 50% of maximal activity within this range); Methylophaga sp. [Loncar 2019]
- 7.4-8.4 (the activity is approximately twice as high at pH 8.4 as at pH 7.4); Rattus norvegicus, Homo sapiens [Fedejko-Kap 2011]
- 7.5-10 (isozyme FMO3, pH profile); Homo sapiens [Qian 2006]
- 7.5-9 (pH 7.5: about 40% of activity maximum, pH 9.0: about 95% of activity maximum); Sus scrofa [Prough 1981]
- 7.5-9.5; Homo sapiens [Francois 2009]
- 7.6-9 (S-oxidase activity incrases from pH 7.6-9.0); Canis lupus familiaris [Stevens 2003]
- 7.6-9 (pH 7.6: about 70% of maximal activity, pH 9.0: about 65% of maximal activity, p-tolyl sulfide S-oxidase activity); Homo sapiens [Stevens 2003]
- 7.6-9.6 (about 50% of activity maximum at pH 7.6 and 9.6, liver, thiobenzamide S-oxidation); Mus musculus, Oryctolagus cuniculus [Tynes 1985a]
- 8.4-10.4 (about 50% of activity maximum at pH 8.4 and 10.4, lung, thiobenzamide S-oxidation); Mus musculus, Oryctolagus cuniculus [Tynes 1985a]
- 8.5-9.5; Homo sapiens [Krueger 2009]

Temperature optimum:
- 25 °C; Squalus acanthias, Sus scrofa, Scophthalmus maximus, Corynebacterium glutamicum [Schlenk 1994, Wu 1994, Peters 1995, Ameria 2015]
- 25 °C (assay at); Methylophaga aminisulfidivorans, Methylophaga sp., Homo sapiens [Alfieri 2008, Loncar 2019, Kim 2020]
- 25-28 °C (N,N-dimethylaniline, immobilized enzyme); Sus scrofa [Poulsen 1976]
- 3 °C (assay at); Homo sapiens [Borbas 2006a]
- 32 °C; Sus scrofa [Wu 1994]
- 37 assay at; Mus musculus, Homo sapiens [Chen 2019, Matsumoto 2021]
- 37 °C; Ovis aries, Bos taurus [Demirdoegen 2005, Aktas 2009]
- 37 °C (assay at); Bacteroides fragilis, Homo sapiens, Rattus norvegicus, Oryctolagus cuniculus, Mus musculus, Mycobacterium tuberculosis, Canis lupus familiaris, Sus scrofa, Bos taurus [Moore 2005, Elfarra 2005, Rasooly 2007, Qian 2006, Parte 2005, Shimizu 2007a, Krueger 2006b, Borbas 2006b, Kousba 2007, Yanni 2008, Zhang 2007, Novick 2008, Francois 2009, Krueger 2009, Lickteig 2009, Hai 2009, Henderson 2008, Lee 2009, Reddy 2010, Capolongo 2010, Celius 2010, Bortolussi 2021, Catucci 2018, Veeravalli 2020, Hu 2018]
- 37 °C (assay at); further papers [Taniguchi-Takizawa 2021, Catucci 2019]
- 70 °C (recombinant PTDH-mFMO); Methylophaga sp. [Rioz-Martinez 2011]

Temperature range:
- 20-65 °C (temperature profile); Ovis aries [Demirdoegen 2005]

pI:
- 8.52 (isoelectric focusing); Homo sapiens [Catucci 2018]

pH stability:
- 6 (almost complete loss of activity); Mus musculus [Motika 2012]

Thermal stability:
- loss of about 30% of activity after heat treatment of mutant enzyme N413K, activity is preservable by NADPH; Homo sapiens [Krueger 2009]
- the lung isozyme shows high thermal stability as the liver isozyme; Oryctolagus cuniculus [Krueger 2005]
- 15-45 °C (15°C, 76% loss of activity, 45°C 99% loss of activity); Squalus acanthias [Schlenk 1994]
- 24 °C (liver microsomes, enzyme inactivation after 20 days); Ovis aries [Demirdoegen 2005]
- 35 °C (purified recombinant PTDH-mFMO, half-life is 5 h); Methylophaga sp. [Rioz-Martinez 2011]
- 37 °C (liver microsomes, enzyme inactivation after 48 h); Ovis aries [Demirdoegen 2005]
- 38 °C (pH 7.6, half-life of free enzyme: 10 min, half-life of immobilized enzyme 5 h); Sus scrofa [Poulsen 1976]
- 40 °C (in absence of NADPH, residue 360 is important for thermal stability, half-lives of wild-type and mutant isozymes FMO1 and FMO3, overview); Homo sapiens [Borbas 2006a]
- 40 °C (purified recombinant FMO1, FMO3, and FMO5, the isozymes display similar thermal sensitivity, with activity decreased to 76% to 83% after 1 min preincubation at 40°C, 61% to 71% after 2 min preincubation, and 41% to 55% after 5 min preincubation); Mus musculus [Zhang 2007]
- 43.3 °C (enzyme mFMO falls into the category of moderately stable enzymes with an apparent melting temperature of 43.3°C); Methylophaga sp. [Loncar 2019]
- 45 °C (the benzydamine N-oxygenation activity of the enzyme is reduced by approximately 70% by preheating at 45°C for 5 min. Benzydamine N-oxygenation is suppressed by 30% and 50% after preincubation of liver microsomes at 37°C for 5 and 10 min, respectively); Homo sapiens, Macaca fascicularis [Taniguchi-Takizawa 2015]
- 46-50 °C (differential scanning calorimetry (DSC) indicates that the thermal denaturation of the enzyme is irreversible in all cases. The melting temperature (Tm) for the wild-type enzyme and its polymorphic variants is in a range from 46°C to 50°C at pH 7.4. Calculation for the activation energy of unfolding is performed using a mathematical model, secondary structures of wild-type and mutant enzymes during heat inactivation, overview); Homo sapiens [Kim 2020]
- 50 °C (10 min, elimination of most Fmo1 and Fmo3 activity, while 94% of Fmo2 activity remains); Mus musculus [Siddens 2008]
- 50 °C (liver microsomes, enzyme inactivation after 1.5 h); Ovis aries [Demirdoegen 2005]
- 50 °C (the enzyme is unstable in absence of NADPH); Homo sapiens [Cashman 2005]
- 60 °C (90 s, inactivation of FMO in liver microsomes); Homo sapiens [Lee 2009]
- 65 °C (liver microsomes, enzyme inactivation after 5 min); Ovis aries [Demirdoegen 2005]

Stability:
- NADPH stabilizes the enzyme; Homo sapiens [Cashman 2005]
- the enzyme activity is decreased to about 2.5-7 % at pH 8.0 in Tris/HCl or Tricine buffer; Corynebacterium glutamicum [Ameria 2015]

Storage:
- -15°C, several months with little or no loss of activity; Sus scrofa [Ziegler 1978]
- frozen., 0.1 M Tris-HCl, pH 7.4, 36 h 50% loss of activity, loses total activity within 4 days; Rattus norvegicus [Sumizu 1962]
- glass-bead immobilized enzyme: 0-4°C, 0.025 M phosphate buffer, several months with little or no loss of activity; Sus scrofa [Poulsen 1976]

Crystal structure:
- crystal structures of enzyme and enzyme in complex with NADP+, and a mutant Y207S, which lacks indole oxygenation activity, with and without indole. The crystal structures reveal overlapping binding sites for NADP+ and indole, suggestive of a double-displacement reaction mechanism. NADPH induces conformational changes in two active site motifs. One of the motifs contains Arg229, which participates in interactions with the phosphate group of NADPH and appears be a determinant of the preferential binding to NADPH rather than NADH. The second motif contains Tyr207; Methylophaga aminisulfidivorans [Cho 2011]
- mutant E158A/E159A, ligand-free or in complex with NADP+, microbatch technique at 4°C by mixing equal volumes of 8 mg of protein/ml in 25 mM Tris-HCl, pH 8.0, 250 mM NaCl, 1 mM NADP+, and of crystallization solution containing PEG 4000 20% w/v in 0.1 M Na/HEPES, pH 7.5, X-ray diffraction structure determination and analysis at 2.6-2.8 A resolution, molecular replacement; Methylophaga aminisulfidivorans [Alfieri 2008]
- purified recombinant enzyme in complex with FAD, and NADPH or methimazole, sitting drop vapor diffusion method, purified protein in 10 mM HEPES, pH 7.0, and 150 mM NaCl, versus reservoir solution containing 20% PEG 4000, 0.1 M sodium citrate buffer, pH 5.8, and 1,6-diaminohexane, cryoprotection by 10% v/v glycerol, X-ray diffraction structure determination and analysis at 2.1-2.4 A resolution; Schizosaccharomyces pombe [Eswaramoorthy 2006]
- the crystal structure of mFMO that contains both cofactors, FAD and NADP+, is analyzed; Methylophaga sp. [Loncar 2019]

Enzyme: EC 1.14.13.8: flavin-containing monooxygenase.

References:
[Poulsen 1976] Poulsen, L.L.; Sofer, S.S.; Ziegler, D.M. Properties and applications of an immobilized mixed-function hepatic drug oxidase (1976), Methods Enzymol., 44, 849-856.
[Ziegler 1978] Ziegler, D.M.; Poulsen, L.L. Hepatic microsomal mixed-function amine oxidase (1978), Methods Enzymol., 52, 142-151.
[Poulsen 1979a] Poulsen, L.L.; Ziegler, D.M. The liver microsomal FAD-containing monooxygenase. Spectral characterization and kinetic studies (1979), J. Biol. Chem., 254, 6449-6455.
[Tynes 1985a] Tynes, R.E.; Sabourin, P.J.; Hodgson, E. Identification of distinct hepatic and pulmonary forms of microsomal flavin-containing monooxygenase in the mouse and rabbit (1985), Biochem. Biophys. Res. Commun., 126, 1069-1075.
[Prough 1981] Prough, R.A.; Freeman, P.C.; Hines, R.N. The oxidation of hydrazine derivatives catalyzed by the purified liver microsomal FAD-containing monooxygenase (1981), J. Biol. Chem., 256, 4178-4184.
[Guan 1991] Guan, S.; Falick, A.M.; Williams, D.E.; Cashman, J.R. Evidence for complex formation between rabbit lung flavin-containing monooxygenase and calreticulin (1991), Biochemistry, 30, 9892-9900.
[Gasser 1990] Gasser, R.; Tynes, R.E.; Lawton, M.P.; Korsmeyer, K.K.; Ziegler, D.M.; Philpot, R.M. The flavin-containing monooxygenase expressed in pig liver: primary sequence, distribution, and evidence for a single gene (1990), Biochemistry, 29, 119-124.
[Yamada 1990] Yamada, H.; Yuno, K.; Oguri, K.; Yoshimura, H. Multiplicity of liver microsomal flavin-containing monooxygenase in the guinea pig: its purification and characterization (1990), Arch. Biochem. Biophys., 280, 305-312.
[Tynes 1985b] Tynes, R.E.; Hodgson, E. Catalytic activity and substrate specificity of the flavin-containing monooxygenase in microsomal systems: characterization of the hepatic, pulmonary and renal enzymes of the mouse, rabbit, and rat (1985), Arch. Biochem. Biophys., 240, 77-93.
[Schlenk 1994] Schlenk, D.; Li-Schlenk, R. Characterization of liver flavin-containing monooxygenase of the dogfish shark (Squalus acanthias) and partial purification of liver flavin-containing monooxygenase of the silky shark (Carcharhinus falciformis) (1994), Comp. Biochem. Physiol. B, 109, 655-664.
[Kawaji 1995] Kawaji, A.; Miki, T.; Takabatake, E. Partial purification and substrate specificity of flavin-containing monooxygenase from rat brain microsomes (1995), Biol. Pharm. Bull., 18, 1657-1659.
[Overby 1995] Overby, L.H.; Buckpitt, A.R.; Lawton, M.P.; Atta-Asafo-Adjei, E.; Schulze, J.; Philpot, R.M. Characterization of flavin-containing monooxygenase 5 (FMO5) cloned from human and guinea pig: evidence that the unique catalytic properties of FMO5 are not confined to the rabbit ortholog (1995), Arch. Biochem. Biophys., 317, 275-284.
[Wu 1994] Wu, R.F.; Ichikawa, Y. Characteristic properties and kinetic analysis with neurotoxins of porcine FAD-containing monooxygenase (1994), Biochim. Biophys. Acta, 1208, 204-210.
[Sadeque 1993] Sadeque, A.J.M.; Thummel, K.E.; Rettie, A.E. Purification of macacque liver flavin-containing monooxygenase: A form of the enzyme related immunochemically to an isoenzyme expressed selectively in adult human liver (1993), Biochim. Biophys. Acta, 1162, 127-134.
[Peters 1995] Peters, L.D.; Livingstone, D.R.; Shenin-Johnson, S.; Hines, R.N.; Schlenk, D. Characterization of hepatic flavin monooxygenase from the marine teleost turbot (Scophthalmus maximus L.) (1995), Xenobiotica, 25, 121-131.
[Lattard 2001] Lattard, V.; Buronfosse, T.; Lachuer, J.; Longin-Sauvageon, C.; Moulin, C.; Benoit, E. Cloning, sequencing, tissue distribution, and heterologous expression of rat flavin-containing monooxygenase 3 (2001), Arch. Biochem. Biophys., 391, 30-40.
[Sumizu 1962] Sumizu, K. Oxidation of hypotaurine in rat liver (1962), Biochim. Biophys. Acta, 63, 210 - 212.
[Tsutsumi 2004] Tsutsumi, H.; Katagi, M.; Nishikawa, M.; Tsuchihashi, H.; Kasuya, F.; Igarashi, K. In vitro confirmation of selegiline N-oxidation by flavin-containing monooxygenase in rat microsome using LC-ESI MS (2004), Biol. Pharm. Bull., 27, 1572-1575.
[Stevens 2003] Stevens, J.C.; Melton, R.J.; Zaya, M.J.; Engel, L.C. Expression and characterization of functional dog flavin-containing monooxygenase 1 (2003), Mol. Pharmacol., 63, 271-275.
[Cashman 2005] Cashman, J.R. Some distinctions between flavin-containing and cytochrome P450 monooxygenases (2005), Biochem. Biophys. Res. Commun., 338, 599-604.
[Moore 2005] Moore, I.F.; Hughes, D.W.; Wright, G.D. Tigecycline is modified by the flavin-dependent monooxygenase TetX (2005), Biochemistry, 44, 11829-11835.
[Elfarra 2005] Elfarra, A.A.; Krause, R.J. Potential roles of flavin-containing monooxygenases in sulfoxidation reactions of L-methionine, N-acetyl-L-methionine and peptides containing L-methionine (2005), Biochim. Biophys. Acta, 1703, 183-189.
[Rasooly 2007] Rasooly, R.; Kelley, D.S.; Greg, J.; Mackey, B.E. Dietary trans 10, cis 12-conjugated linoleic acid reduces the expression of fatty acid oxidation and drug detoxification enzymes in mouse liver (2007), Br. J. Nutr., 97, 58-66.
[Demirdoegen 2005] Demirdoegen, B.C.; Adali, O. Characterization and modulation by drugs of sheep liver microsomal flavin monooxygenase activity (2005), Cell Biochem. Funct., 23, 245-251.
[Qian 2006] Qian, L.; Ortiz de Montellano, P.R. Oxidative activation of thiacetazone by the Mycobacterium tuberculosis flavin monooxygenase EtaA and human FMO1 and FMO3 (2006), Chem. Res. Toxicol., 19, 443-449.
[Parte 2005] Parte, P.; Kupfer, D. Oxidation of tamoxifen by human flavin-containing monooxygenase (FMO) 1 and FMO3 to tamoxifen-N-oxide and its novel reduction back to tamoxifen by human cytochromes P450 and hemoglobin (2005), Drug Metab. Dispos., 33, 1446-1452.
[Furnes 2005] Furnes, B.; Schlenk, D. Extrahepatic metabolism of carbamate and organophosphate thioether compounds by the flavin-containing monooxygenase and cytochrome P450 systems (2005), Drug Metab. Dispos., 33, 214-218.
[Borbas 2006a] Borbas, T.; Zhang, J.; Cerny, M.A.; Liko, I.; Cashman, J.R. Investigation of structure and function of a catalytically efficient variant of the human flavin-containing monooxygenase form 3 (2006), Drug Metab. Dispos., 34, 1995-2002.
[Shimizu 2007a] Shimizu, M.; Yano, H.; Nagashima, S.; Murayama, N.; Zhang, J.; Cashman, J.R.; Yamazaki, H. Effect of genetic variants of the human flavin-containing monooxygenase 3 on N- and S-oxygenation activities (2007), Drug Metab. Dispos., 35, 328-330.
[Krueger 2006b] Krueger, S.K.; Vandyke, J.E.; Williams, D.E.; Hines, R.N. The role of flavin-containing monooxygenase (FMO) in the metabolism of tamoxifen and other tertiary amines (2006), Drug Metab. Rev., 38, 139-147.
[Borbas 2006b] Borbas, T.; Benko, B.; Dalmadi, B.; Szabo, I.; Tihanyi, K. Insulin in flavin-containing monooxygenase regulation. Flavin-containing monooxygenase and cytochrome P450 activities in experimental diabetes (2006), Eur. J. Pharm. Sci., 28, 51-58.
[Koukouritaki 2007] Koukouritaki, S.B.; Poch, M.T.; Henderson, M.C.; Siddens, L.K.; Krueger, S.K.; VanDyke, J.E.; Williams, D.E.; Pajewski, N.M.; Wang, T.; Hines, R.N. Identification and functional analysis of common human flavin-containing monooxygenase 3 genetic variants (2007), J. Pharmacol. Exp. Ther., 320, 266-273.
[Krueger 2005] Krueger, S.K.; Williams, D.E. Mammalian flavin-containing monooxygenases: structure/function, genetic polymorphisms and role in drug metabolism (2005), Pharmacol. Ther., 106, 357-387.
[Eswaramoorthy 2006] Eswaramoorthy, S.; Bonanno, J.B.; Burley, S.K.; Swaminathan, S. Mechanism of action of a flavin-containing monooxygenase (2006), Proc. Natl. Acad. Sci. USA, 103, 9832-9837.
[Yeung 2007] Yeung, C.K.; Adman, E.T.; Rettie, A.E. Functional characterization of genetic variants of human FMO3 associated with trimethylaminuria (2007), Arch. Biochem. Biophys., 464, 251-259.
[Siddens 2008] Siddens, L.K.; Henderson, M.C.; Vandyke, J.E.; Williams, D.E.; Krueger, S.K. Characterization of mouse flavin-containing monooxygenase transcript levels in lung and liver, and activity of expressed isoforms (2008), Biochem. Pharmacol., 75, 570-579.
[Phillips 2007a] Phillips, I.R.; Francois, A.A.; Shephard, E.A. The flavin-containing monooxygenases (FMOs): genetic variation and its consequences for the metabolism of therapeutic drugs (2007), Curr. Pharmacogenomics, 5, 292-313.
[Kousba 2007] Kousba, A.; Soll, R.; Yee, S.; Martin, M. Cyclic conversion of the novel Src kinase inhibitor [7-(2,6-dichloro-phenyl)-5-methyl-benzo[1,2,4]triazin-3-yl]-[4-(2-pyrrolidin-1-yl-ethoxy)-phenyl]-amine (TG100435) and Its N-oxide metabolite by flavin-containing monoxygenases and cytochrome P450 reduct (2007), Drug Metab. Dispos., 35, 2242-2251.
[Yanni 2008] Yanni, S.B.; Annaert, P.P.; Augustijns, P.; Bridges, A.; Gao, Y.; Benjamin, D.K.; Thakker, D.R. Role of flavin-containing monooxygenase in oxidative metabolism of voriconazole by human liver microsomes (2008), Drug Metab. Dispos., 36, 1119-1125.
[Zhang 2007] Zhang, J.; Cerny, M.A.; Lawson, M.; Mosadeghi, R.; Cashman, J.R. Functional activity of the mouse flavin-containing monooxygenase forms 1, 3, and 5 (2007), J. Biochem. Mol. Toxicol., 21, 206-215.
[Alfieri 2008] Alfieri, A.; Malito, E.; Orru, R.; Fraaije, M.W.; Mattevi, A. Revealing the moonlighting role of NADP in the structure of a flavin-containing monooxygenase (2008), Proc. Natl. Acad. Sci. USA, 105, 6572-6577.
[Novick 2008] Novick, R.M.; Elfarra, A.A. Purification and characterization of flavin-containing monooxygenase isoform 3 from rat kidney microsomes (2008), Drug Metab. Dispos., 36, 2468-2474.
[Francois 2009] Francois, A.A.; Nishida, C.R.; de Montellano, P.R.; Phillips, I.R.; Shephard, E.A. Human flavin-containing monooxygenase 2.1 catalyzes oxygenation of the antitubercular drugs thiacetazone and ethionamide (2009), Drug Metab. Dispos., 37, 178-186.
[Krueger 2009] Krueger, S.K.; Henderson, M.C.; Siddens, L.K.; VanDyke, J.E.; Benninghoff, A.D.; Karplus, P.A.; Furnes, B.; Schlenk, D.; Williams, D.E. Characterization of sulfoxygenation and structural implications of human flavin-containing monooxygenase isoform 2 (FMO2.1) variants S195L and N413K (2009), Drug Metab. Dispos., 37, 1785-1791.
[Lickteig 2009] Lickteig, A.J.; Riley, R.; Melton, R.J.; Reitz, B.A.; Fischer, H.D.; Stevens, J.C. Expression and characterization of functional dog flavin-containing monooxygenase 3 (2009), Drug Metab. Dispos., 37, 1987-1990.
[Hai 2009] Hai, X.; Adams, E.; Hoogmartens, J.; Van Schepdael, A. Enantioselective in-line and off-line CE methods for the kinetic study on cimetidine and its chiral metabolites with reference to flavin-containing monooxygenase genetic isoforms (2009), Electrophoresis, 30, 1248-1257.
[Henderson 2008] Henderson, M.C.; Siddens, L.K.; Morre, J.T.; Krueger, S.K.; Williams, D.E. Metabolism of the anti-tuberculosis drug ethionamide by mouse and human FMO1, FMO2 and FMO3 and mouse and human lung microsomes (2008), Toxicol. Appl. Pharmacol., 233, 420-427.
[Aktas 2009] Aktas, D.; Can Demirdögen, B.; Adali, O. Metabolism of methimazole by bovine liver microsomal flavine monooxygenase: modulation by imipramine and chlorpromazine, comparison with sheep enzyme (2009), Turk. J. Biochem., 34, 44-50.
[Lee 2009] Lee, S.K.; Kang, M.J.; Jin, C.; In, M.K.; Kim, D.H.; Yoo, H.H. Flavin-containing monooxygenase 1-catalysed N,N-dimethylamphetamine N-oxidation (2009), Xenobiotica, 39, 680-686.
[Reddy 2010] Reddy, R.R.; Ralph, E.C.; Motika, M.S.; Zhang, J.; Cashman, J.R. Characterization of human flavin-containing monooxygenase (FMO) 3 and FMO5 expressed as maltose-binding protein fusions (2010), Drug Metab. Dispos., 38, 2239-2245.
[Capolongo 2010] Capolongo, F.; Santi, A.; Anfossi, P.; Montesissa, C. Benzydamine as a useful substrate of hepatic flavin-containing monooxygenase activity in veterinary species (2010), J. Vet. Pharmacol. Ther., 33, 341-346.
[Rioz-Martinez 2011] Rioz-Martinez, A.; Kopacz, M.; de Gonzalo, G.; Torres Pazmino, D.E.; Gotor, V.; Fraaije, M.W. Exploring the biocatalytic scope of a bacterial flavin-containing monooxygenase (2011), Org. Biomol. Chem., 9, 1337-1341.
[Celius 2010] Celius, T.; Pansoy, A.; Matthews, J.; Okey, A.B.; Henderson, M.C.; Krueger, S.K.; Williams, D.E. Flavin-containing monooxygenase-3: induction by 3-methylcholanthrene and complex regulation by xenobiotic chemicals in hepatoma cells and mouse liver (2010), Toxicol. Appl. Pharmacol., 247, 60-69.
[Fedejko-Kap 2011] Fedejko-Kap, B.; Niemira, M.; Radominska-Pandya, A.; Mazerska, Z. Flavin monooxygenases, FMO1 and FMO3, not cytochrome P450 isoenzymes, contribute to metabolism of anti-tumour triazoloacridinone, C-1305, in liver microsomes and HepG2 cells (2011), Xenobiotica, 41, 1044-1055.
[Motika 2012] Motika, M.S.; Zhang, J.; Ralph, E.C.; Dwyer, M.A.; Cashman, J.R. pH dependence on functional activity of human and mouse flavin-containing monooxygenase 5 (2012), Biochem. Pharmacol., 83, 962-968.
[Uno 2013] Uno, Y.; Shimizu, M.; Yamazaki, H. Molecular and functional characterization of flavin-containing monooxygenases in cynomolgus macaque (2013), Biochem. Pharmacol., 85, 1837-1847.
[Cho 2011] Cho, H.J.; Cho, H.Y.; Kim, K.J.; Kim, M.H.; Kim, S.W.; Kang, B.S. Structural and functional analysis of bacterial flavin-containing monooxygenase reveals its ping-pong-type reaction mechanism (2011), J. Struct. Biol., 175, 39-48.
[Wicht 2016] Wicht, D.K. The reduced flavin-dependent monooxygenase SfnG converts dimethylsulfone to methanesulfinate (2016), Arch. Biochem. Biophys., 604, 159-166 .
[Ameria 2015] Ameria, S.P.; Jung, H.S.; Kim, H.S.; Han, S.S.; Kim, H.S.; Lee, J.H. Characterization of a flavin-containing monooxygenase from Corynebacterium glutamicum and its application to production of indigo and indirubin (2015), Biotechnol. Lett., 37, 1637-1644 .
[Saraav 2017] Saraav, I.; Pandey, K.; Misra, R.; Singh, S.; Sharma, M.; Sharma, S. Characterization of MymA protein as a flavin-containing monooxygenase and as a target of isoniazid (2017), Chem. Biol. Drug Des., 89, 152-160 .
[Tanino 2017] Tanino, T.; Bando, T.; Komada, A.; Nojiri, Y.; Okada, Y.; Ueda, Y.; Sakurai, E. Hepatic flavin-containing monooxygenase 3 enzyme suppressed by type 1 allergy-produced nitric oxide (2017), Drug Metab. Dispos., 45, 1189-1196 .
[Taniguchi-Takizawa 2015] Taniguchi-Takizawa, T.; Shimizu, M.; Kume, T.; Yamazaki, H. Benzydamine N-oxygenation as an index for flavin-containing monooxygenase activity and benzydamine N-demethylation by cytochrome P450 enzymes in liver microsomes from rats, dogs, monkeys, and humans (2015), Drug Metab. Pharmacokinet., 30, 64-69 .
[Pimviriyakul 2017] Pimviriyakul, P.; Thotsaporn, K.; Sucharitakul, J.; Chaiyen, P. Kinetic mechanism of the dechlorinating flavin-dependent monooxygenase HadA (2017), J. Biol. Chem., 292, 4818-4832 .
[Bortolussi 2021] Bortolussi, S.; Catucci, G.; Gilardi, G.; Sadeghi, S.J. N- and S-oxygenation activity of truncated human flavin-containing monooxygenase 3 and its common polymorphic variants (2021), Arch. Biochem. Biophys., 697, 108663 .
[Catucci 2018] Catucci, G.; Bortolussi, S.; Rampolla, G.; Cusumano, D.; Gilardi, G.; Sadeghi, S.J. Flavin-containing monooxygenase 3 polymorphic variants significantly affect clearance of tamoxifen and clomiphene (2018), Basic Clin. Pharmacol. Toxicol., 123, 687-691 .
[Chen 2019] Chen, M.; Guan, B.; Xu, H.; Yu, F.; Zhang, T.; Wu, B. The molecular mechanism regulating diurnal rhythm of flavin-containing monooxygenase 5 in mouse liver (2019), Drug Metab. Dispos., 47, 1333-1342 .
[Veeravalli 2020] Veeravalli, S.; Phillips, I.R.; Freire, R.T.; Varshavi, D.; Everett, J.R.; Shephard, E.A. Flavin-containing monooxygenase 1 catalyzes the production of taurine from hypotaurine (2020), Drug Metab. Dispos., 48, 378-385 .
[Hu 2018] Hu, S.X. Hepatic flavin-containing monooxygenase and aldehyde oxidase activities in male domestic pigs at different ages (2018), Drug Metab. Lett., 12, 125-131 .
[Taniguchi-Takizawa 2021] Taniguchi-Takizawa, T.; Kato, N.; Shimizu, M.; Kume, T.; Yamazaki, H. Different substrate elimination rates of model drugs pH-dependently mediated by flavin-containing monooxygenases and cytochromes P450 in human liver microsomes (2021), Drug Metab. Pharmacokinet., 40, 100412 .
[Catucci 2019] Catucci, G.; Gao, C.; Rampolla, G.; Gilardi, G.; Sadeghi, S.J. Uncoupled human flavin-containing monooxygenase 3 releases superoxide radical in addition to hydrogen peroxide (2019), Free Radic. Biol. Med., 145, 250-255 .
[Loncar 2019] Loncar, N.; van Beek, H.L.; Fraaije, M.W. Structure-based redesign of a self-sufficient flavin-containing monooxygenase towards indigo production (2019), Int. J. Mol. Sci., 20, 6148 .
[Kim 2020] Kim, J.; Lee, H.; Roh, Y.J.; Kim, H.U.; Shin, D.; Kim, S.; Son, J.; Lee, A.; Kim, M.; Park, J.; Hwang, S.Y.; Kim, K.; Lee, Y.K.; Jung, H.S.; Hwang, K.Y.; Lee, B.C. Structural and kinetic insights into flavin-containing monooxygenase and calponin-homology domains in human MICAL3 (2020), IUCrJ, 7, 90-99 .
[Matsumoto 2021] Matsumoto, K.; Hasegawa, T.; Ohara, K.; Kamei, T.; Koyanagi, J.; Akimoto, M. Role of human flavin-containing monooxygenase (FMO) 5 in the metabolism of nabumetone Baeyer-Villiger oxidation in the activation of the intermediate metabolite, 3-hydroxy nabumetone, to the active metabolite, 6-methoxy-2-naphthylacetic acid in vitro (2021), Xenobiotica, 51, 155-166 .